# KMN network
Type: complex
Organism: Homo sapiens
Identifier: SIGNOR-C366
Members: Ndc80 complex, MIS12 complex, KNL1 complex

Targets:
- KMN network (complex) up-regulates Chromosome_segregation (phenotype) (indirect). PMID 18007590
- KMN network (complex) up-regulates Spindle_assembly (phenotype) (indirect). PMID 18007590